Scaffolding functions of CARM1
Multifaceted roles of CARM1 beyond histone arginine methylation. Yena Cho, et al. Exp Mol Med. 2025 Oct;57(10). PMC12586622, F6

CARM1 functions as a scaffold protein in a context-dependent manner. In the NF-κB signaling pathway, CARM1 promotes the expression of NF-κB target genes in response to TNF or PMA/ionomycin stimulation, independently of its methyltransferase activity. In estrogen signaling, CARM1 acts in a methylation-dependent fashion, interacting with ERα. By contrast, in the cAMP signaling pathway, phosphorylation of CARM1 at Ser447 by PKA enables it to function as a pioneer factor in a methylation-independent manner. Under replication stress, CARM1 facilitates PARP1-mediated PARylation at replication forks, promoting fork reversal and replication restart. In addition, during interphase, CARM1 serves as a scaffold that bridges CDK1 to the Skp2/CUL-1 E3 ubiquitin ligase complex, thereby facilitating CDK1 ubiquitination and proteasomal degradation

Automatic matches of the figure's words to Homo sapiens gene names (unchecked): CARM1, PARP1, CDK1, SKP2, CUL1
